Melanin biosynthesis in Drosophila melanogaster (Fruit fly)

Class: Pigment biosynthesis

Member: L-dopachrome tautomerase yellow-f, gene yellow-f, UniProt Q9VG09, EC 5.3.3.12
  L-dopachrome = 5,6-dihydroxyindole-2-carboxylate [RHEA:13041] PMID:12164780
  Location: Secreted
  Evidence for the pathway: experimental (PMID:12164780)
Member: L-dopachrome tautomerase yellow-f2, gene yellow-f2, UniProt Q9VG08, EC 5.3.3.12
  L-dopachrome = 5,6-dihydroxyindole-2-carboxylate [RHEA:13041] PMID:12164780
  Location: Secreted
  Evidence for the pathway: experimental (PMID:12164780)
Member: Dopaminechrome tautomerase, gene yellow-h, UniProt Q9V4C0, EC 5.3.3.-
  dopaminechrome = 5,6-dihydroxyindole [RHEA:70199] PMID:34388859
  Location: Secreted
  Function: Catalyzes the conversion of dopaminechrome to 5,6-dihydroxyindole in the eumelanin biosynthetic pathway originating from dopamine (PubMed:34388859). Catalyzes tautomerization of dopaminechrome to 5,6-dihydroxyindole during eumelanin biosynthesis (PubMed:34388859). Acts both dopaminechrome and N-methyl dopaminechrome but not on dopachrome or other aminochromes tested (PubMed:34388859).
  Evidence for the pathway: experimental (PMID:34388859)
